A biochemical reaction

Equation:
2 3-Amino-4-hydroxybenzoate + Acetylcysteine + 2 Oxygen <=> Grixazone B + 4 H2O + CO2

Compounds:
* H2O (C00001, H2O)
* Oxygen (C00007, O2)
* CO2 (C00011, CO2)
* Acetylcysteine (C06809, C5H9NO3S)
* 3-Amino-4-hydroxybenzoate (C12115, C7H7NO3)
* Grixazone B (C20799, C18H15N3O7S)

Substrate-product pairs:
* 3-Amino-4-hydroxybenzoate / Grixazone B (RC00767)
* Acetylcysteine / Grixazone B (RC02645)

Pathways:
* Biosynthesis of various other secondary metabolites (map00997)
* Metabolic pathways (map01100)
* Biosynthesis of secondary metabolites (map01110)

Modules:
* Grixazone biosynthesis, aspartate 4-semialdehyde => grixazone B (M00905)

Name of this reaction: 3-amino-4-hydroxybenzoate:N-acetyl-L-cysteine:oxygen oxidoreductase
KEGG reaction R10720

Enzymes:
* grixazone synthase (EC 1.10.3.15)

Orthologs:
* grixazone synthase / o-aminophenol oxidase (griF, K20204)

Cross-references:
* RHEA: 41423
